A biochemical reaction

Equation:
Kaempferol 3-O-glucoside + UDP-glucose <=> Kaempferol 3-O-beta-D-glucosyl-(1->2)-beta-D-glucoside + UDP

Compounds:
- UDP (C00015, C9H14N2O12P2)
- UDP-glucose (C00029, C15H24N2O17P2)
- Kaempferol 3-O-glucoside (C12249, C21H20O11)
- Kaempferol 3-O-beta-D-glucosyl-(1->2)-beta-D-glucoside (C12634, C27H30O16)

Substrate-product pairs:
- UDP / UDP-glucose (RC00005)
- Kaempferol 3-O-glucoside / Kaempferol 3-O-beta-D-glucosyl-(1->2)-beta-D-glucoside (RC00049)

Pathways:
- Flavone and flavonol biosynthesis (map00944)
- Biosynthesis of secondary metabolites (map01110)

The reaction described above: UDP-glucose:flavonol-3-O-glucoside 2''-O-beta-D-glucosyltransferase
KEGG reaction R06804

Enzymes:
- flavonol-3-O-glucoside glucosyltransferase (EC 2.4.1.239)

Orthologs:
- flavonol-3-O-glucoside/galactoside glucosyltransferase (FG3, K22794)

Comment:
- flavonol-3-O-glucoside glucosyltransferase
